rocaglamide
Homo sapiens, Comparative Toxicogenomics Database, MeSH C107772

Rocaglamide results in decreased expression of protein:
- BCL2, CHUK, IKBKB, NFKB1, PARP1, RELA (PMID 31433962)

Rocaglamide results in increased expression of protein:
- BAX, CYCS (PMID 31433962)
